A drug

Properties
* Formula: C13H22N4O3S. Bi. C6H5O7
* Exact mass: 712.1252
* Mol weight: 712.49

Efficacy
* Anti-ulcerative, H2 receptor antagonist

Targets
* HRH2

Pathways of the targets
* Calcium signaling pathway (hsa04020)
* Neuroactive ligand-receptor interaction (hsa04080)
* Gastric acid secretion (hsa04971)

Metabolism
* Transporter: SLC22A2

Interactions
* CYP inhibition: CYP2D6, CYP3A
* Transporter inhibition: SLC22A2

Class
* Gastrointestinal agent
* DG01975  Agents for peptic ulcer
* DG01481  Histamine receptor H2 antagonist
* Metabolizing enzyme inhibitor
* DG01645  CYP2D6 inhibitor
* DG02852  CYP3A/CYP3A4 inhibitor
* Transporter substrate
* DG02854  SLC22A2 substrate
* Transporter inhibitor
* DG02863  SLC22A2 inhibitor

Name of this drug: Ranitidine bismuth citrate (USAN)
KEGG drug D05699
Also called: Tritec (TN)

Classification
* Anatomical Therapeutic Chemical (ATC) classification > A ALIMENTARY TRACT AND METABOLISM > A02 DRUGS FOR ACID RELATED DISORDERS > A02B DRUGS FOR PEPTIC ULCER AND GASTRO-OESOPHAGEAL REFLUX DISEASE (GORD) > A02BA H2-receptor antagonists > A02BA07 Ranitidine bismuth citrate
* Drug groups > Gastrointestinal agent > DG01975  Agents for peptic ulcer > DG01481  Histamine receptor H2 antagonist > DG00018  Ranitidine
* Drug groups > Metabolizing enzyme inhibitor > DG01645  CYP2D6 inhibitor > DG00018  Ranitidine
* Drug groups > Metabolizing enzyme inhibitor > DG02852  CYP3A/CYP3A4 inhibitor > DG00018  Ranitidine
* Drug groups > Transporter substrate > DG02854  SLC22A2 substrate > DG00018  Ranitidine
* Drug groups > Transporter inhibitor > DG02863  SLC22A2 inhibitor > DG00018  Ranitidine
* Target-based classification of drugs > G Protein-coupled receptors > Rhodopsin family > Histamine > HRH2
* Drug metabolizing enzymes and transporters [br08309.html] > Drug metabolizing enzymes
* Drug metabolizing enzymes and transporters [br08309.html] > Drug transporters

Comment
* ATC code: A02BA07
* Chemical structure group: DG00018
* Product (DG00018): D00673<US>

Cross-references
* CAS: 128345-62-0
* PubChem: 47207360
* LigandBox: D05699
